Left side:
- N-hexacosanoylsphinganine: CHEBI:52962; formula C44H89NO3, charge 0; SMILES CCCCCCCCCCCCCCCCCCCCCCCCCC(=O)N[C@@H](CO)[C@H](O)CCCCCCCCCCCCCCC
- O2 [dioxygen]: CHEBI:15379; formula O2, charge 0; SMILES O=O
- 2 x Fe(II)-[cytochrome b5]: GENERIC:10438; reactive part Fe(2+) (CHEBI:29033)
- 2 x H(+) [hydron]: CHEBI:15378; formula H, charge 1; SMILES [H+]
Right side:
- N-hexacosanoyl-(4R)-hydroxysphinganine [N-hexacosanoylphytosphingosine]: CHEBI:52980; formula C44H89NO4, charge 0; SMILES CCCCCCCCCCCCCCCCCCCCCCCCCC(=O)N[C@@H](CO)[C@H](O)[C@H](O)CCCCCCCCCCCCCC
- H2O [water]: CHEBI:15377; formula H2O, charge 0; SMILES O
- 2 x Fe(III)-[cytochrome b5]: GENERIC:10439; reactive part Fe(3+) (CHEBI:29034)
Reaction SMILES (left to right): CCCCCCCCCCCCCCCCCCCCCCCCCC(=O)N[C@@H](CO)[C@H](O)CCCCCCCCCCCCCCC.[Fe+2].[Fe+2].O=O.[H+].[H+]>>CCCCCCCCCCCCCCCCCCCCCCCCCC(=O)N[C@@H](CO)[C@H](O)[C@H](O)CCCCCCCCCCCCCC.[Fe+3].[Fe+3].[H]O[H]
Status: approved, chemically balanced.

Literature: PMID:9556590, PMID:12069845

These participants make up RHEA:33599: N-hexacosanoylsphinganine + 2 Fe(II)-[cytochrome b5] + O2 + 2 H(+) = N-hexacosanoyl-(4R)-hydroxysphinganine + 2 Fe(III)-[cytochrome b5] + H2O
Gene Ontology function: GO:0102772 sphingolipid C4-monooxygenase activity
Specific form of: an N-acylsphinganine + 2 Fe(II)-[cytochrome b5] + O2 + 2 H(+) = an N-acyl-(4R)-4-hydroxysphinganine + 2 Fe(III)-[cytochrome b5] + H2O (RHEA:46364)
